EC 1.14.14.180: brassinolide synthase (BRENDA)
Synonyms: BR6OX2, CYP85A2, CYP85A3
KEGG pathways: Biosynthesis of secondary metabolites; Brassinosteroid biosynthesis
MetaCyc pathways: brassinolide biosynthesis I; brassinolide biosynthesis II; superpathway of C28 brassinosteroid biosynthesis

Protein in Arabidopsis thaliana: CYP85A2 (Q940V4) (cf. EC 1.14.14.179, bifunctional brassinosteroid 6-oxygenase and brassinolide synthase) [Katsumata 2008, Nomura 2005]; CYP85A2 (Q940V4) [Roh 2021, Yeon 2022, Jamshed 2017]; CYP85A2 (Q940V4) (bifunctional enzyme, possesses brassinosteroid C-6 oxidase and brassinolide synthase activity, reactions of ECs 1.14.14.179 and 1.14.14.180) [Kim 2005]
Substrates and products in Arabidopsis thaliana: castasterone + O2 + [reduced NADPH-hemoprotein reductase] -> brassinolide + 2 H2O + [oxidized NADPH-hemoprotein reductase] [Roh 2021, Nomura 2005, Kim 2005]
Cofactors in Arabidopsis thaliana: cytochrome P450 [Kim 2005]
Function in Arabidopsis thaliana: physiological function (CYP85A2 catalyzes the lactonization reactions of castasterone and also teasterone and typhasterol. A Pichia pastoris transformant that synchronously expresses Arabidopsis thaliana P450 reductase gene ATR1 and P450 gene CYP85A2 converts teasterone and typhasterol to 7-oxateasterone and 7-oxatyphasterol, respectively) [Katsumata 2008]; physiological function (seeds of transgenic Brachypodium distachyon expressing CYP85A2 synthesize castasterone. In comparison with wild-type B. distachyon, the transgenic plants show better growth and development during the vegetative growing stage. The flowers of the transgenic plants are remarkably larger, resulting in increments in the number, size, and height of seeds. The total starch, protein, and lipid contents in transgenic plants are higher than those in wild-type plants) [Roh 2021]; physiological function (CYP85A2 shows castasterone synthase and also brassinolide synthase activity. Castasterone is the major active brassinosteroid during vegetative growth in tomato, whereas brassinolide may play an organ-specific role in fruit development. CYP85A2 T-DNA insertion mutants consistently exhibit a weak dwarf phenotype during early vegetative development and a reduced fertility after bolting. CYP85A1/CYP85A2 double mutants grow as severe dwarfs) [Nomura 2005]; physiological function overexpression in seeds increases the levels of castasterone and brassinolide in seeds. Compared to the wild type, the overexpressing strains produces substantially larger seeds with a high concentration of nutrients due to an enhancement in brassinosteroids signaling. Additionally, it exhibits superior seed germination, seedling and rosette plant growth, and flower and silique formation [Yeon 2022]; physiological function (enzyme is a cytochrome P450 that mediates Baeyer-Villiger oxidation in plants. Castasterone isa bioactive brassinosteroid that controls the overall growth and development of Arabidopsis plants. Mutant studies also revealed that brassinolide may not always be necessary for normal growth and development but Arabidopsis plants acquire great benefit in terms of growth and development in the presence of brassinolide) [Kim 2005]
Post-translational modification in Arabidopsis thaliana: farnesylation (both the secretory signal at the N-terminus and the farnesylation motif at the C-terminus are required for functionality of CYP85A2) [Jamshed 2017]
Variants in Arabidopsis thaliana: the C-terminal CaaX motif of CYP85A2 can still target CYPA85A2 in the absence of an intact N-terminal secretory signal to the endoplasmic reticulum. In the absence of both the CaaX motif and the secretory signal, CYP85A2 is not targeted to the membranes and becomes unstable [Jamshed 2017]
Cloning in Arabidopsis thaliana: expression in Pichia pastoris [Katsumata 2008]; expression in yeast [Kim 2005]
Application in Arabidopsis thaliana: agriculture overexpression in seeds increases the levels of castasterone and brassinolide in seeds. Compared to the wild type, the overexpressing strains produces substantially larger seeds with a high concentration of nutrients due to an enhancement in brassinosteroids signaling. Additionally, it exhibits superior seed germination, seedling and rosette plant growth, and flower and silique formation [Yeon 2022]
Names used in Arabidopsis thaliana: CYP85A2 [Katsumata 2008, Roh 2021, Nomura 2005, Kim 2005, Jamshed 2017]; BR6OX2 [Kim 2005]

Protein in Solanum lycopersicum: CYP85A3 (Q50LE0) (cf. EC 1.14.14.179, bifunctional brassinosteroid 6-oxygenase and brassinolide synthase) [Nomura 2005]
Substrates and products in Solanum lycopersicum: castasterone + O2 + [reduced NADPH-hemoprotein reductase] -> brassinolide + 2 H2O + [oxidized NADPH-hemoprotein reductase] [Nomura 2005]
Function in Solanum lycopersicum: evolution (in a phylogenetic tree, tomato CYP85A3 is placed on the same branch as the CYP85A family of tomato, Arabidopsis, and rice, and is closest to tomato CYP85A1) [Nomura 2005]
Source tissue in Solanum lycopersicum: fruit (preferential expression) [Nomura 2005]
Cloning in Solanum lycopersicum: expression in yeast [Nomura 2005]
Names used in Solanum lycopersicum: CYP85A3 [Nomura 2005]

Protein in no activity in Brachypodium distachyon: studied in [Roh 2020]
Function in no activity in Brachypodium distachyon: physiological function (brassinolide is not identified in Brachypodium distachyon. Crude enzyme solutions cannot catalyze the conversion of castasterone to brassinolide, and the gene encoding an ortholog of CYP85A2 is not found) [Roh 2020]
Source tissue in no activity in Brachypodium distachyon: seed [Roh 2020]
Names used in no activity in Brachypodium distachyon: CYP85A2 [Roh 2020]

References:
[Katsumata 2008] Katsumata, T.; Hasegawa, A.; Fujiwara, T.; Komatsu, T.; Notomi, M.; Abe, H.; Natsume, M.; Kawaide, H. Arabidopsis CYP85A2 catalyzes lactonization reactions in the biosynthesis of 2-deoxy-7-oxalactone brassinosteroids (2008), Biosci. Biotechnol. Biochem., 72, 2110-2117 .
[Roh 2021] Roh, J.; Moon, J.; Lee, Y.; Park, C.; Kim, S. Seed-specific expression of Arabidopsis AtCYP85A2 produces biologically active brassinosteroids such as castasterone and brassinolide to improve grain yield and quality in seeds of Brachypodium distachyon (2021), Front. Plant Sci., 12, 639508 .
[Roh 2020] Roh, J.; Moon, J.; Youn, J.H.; Seo, C.; Park, Y.J.; Kim, S.K. Establishment of biosynthetic pathways to generate castasterone as the biologically active brassinosteroid in Brachypodium distachyon (2020), J. Agric. Food Chem., 68, 3912-3923 .
[Nomura 2005] Nomura, T.; Kushiro, T.; Yokota, T.; Kamiya, Y.; Bishop, G.J.; Yamaguchi, S. The last reaction producing brassinolide is catalyzed by cytochrome P-450s, CYP85A3 in tomato and CYP85A2 in Arabidopsis (2005), J. Biol. Chem., 280, 17873-17879 .
[Yeon 2022] Yeon, M.; Park, C.; Lee, Y.; Roh, J.; Kim, S. Seed-specifically overexpressed Arabidopsis cytochrome P450 85A2 promotes vegetative and reproductive growth and development of Arabidopsis thaliana (2022), J. Plant Biol., 65, 75-86 .
[Kim 2005] Kim, T.W.; Hwang, J.Y.; Kim, Y.S.; Joo, S.H.; Chang, S.C.; Lee, J.S.; Takatsuto, S.; Kim, S.K. Arabidopsis CYP85A2, a cytochrome P450, mediates the Baeyer-Villiger oxidation of castasterone to brassinolide in brassinosteroid biosynthesis (2005), Plant Cell, 17, 2397-2412 .
[Jamshed 2017] Jamshed, M.; Liang, S.; M N Hickerson, N.; Samuel, M.A. Farnesylation-mediated subcellular localization is required for CYP85A2 function (2017), Plant Signal. Behav., 12, e1382795 .